MNXR203150: reaction in the MetaNetX namespace

Reaction: diphosphate (MNXM11) + NK13650 A (MNXM1411633) + H(+) (MNXM1) + AMP (MNXM728294) = L-aspartate (MNXM1364497) + NK13650 B (MNXM1411630) + ATP (MNXM3)
Mass and charge balanced.
Compounds:
- diphosphate (MNXM11; chebi:33019), HO7P2, charge -3, SMILES [H]OP(=O)([O-])OP(=O)([O-])[O-]
- NK13650 A (MNXM1411633; chebi:231320), C29H34N7O15, charge -3, SMILES NC(=[NH2+])NCCC[C@@H]1NC(=O)/C(=C/C2=CC=C(O)C(OCC[C@H](NC(=O)C[C@](O)(CC(=O)N[C@@H](CC(=O)[O-])C(=O)[O-])C(=O)[O-])C(=O)[O-])=C2)NC1=O
- H(+) (MNXM1; mnx:PROTON), H, charge 1, SMILES [H+]
- AMP (MNXM728294; chebi:456215), C10H12N5O7P, charge -2, SMILES NC1=NC=NC2=C1N=CN2[C@@H]1O[C@H](COP(=O)([O-])[O-])[C@@H](O)[C@H]1O
- L-aspartate (MNXM1364497; chebi:29991), C4H6NO4, charge -1, SMILES [NH3+][C@@H](CC(=O)[O-])C(=O)[O-]
- NK13650 B (MNXM1411630; chebi:231317), C25H30N6O12, charge -2, SMILES NC(=[NH2+])NCCC[C@@H]1NC(=O)/C(=C/C2=CC=C(O)C(OCC[C@H](NC(=O)C[C@](O)(CC(=O)[O-])C(=O)[O-])C(=O)[O-])=C2)NC1=O
- ATP (MNXM3; chebi:30616), C10H12N5O13P3, charge -4, SMILES NC1=NC=NC2=C1N=CN2[C@@H]1O[C@H](COP(=O)([O-])OP(=O)([O-])OP(=O)([O-])[O-])[C@@H](O)[C@H]1O

The same reaction in each source database:
- Rhea 80267: NK13650 B + L-aspartate + ATP = NK13650 A + ADP + phosphate + H(+)
